Reaction: 4-methylquinolin-2(1H)-one + AH2 = A + 4-methylquinoline + H2O
Not balanced or not checked.
Compounds:
- 4-methylquinolin-2(1H)-one (MNXM1100637; chebi:48986), C10H9NO, charge 0, SMILES CC1=CC(=O)NC2=CC=CC=C12
- AH2 (MNXM1105763; chebi:17499), H4*, charge 0, SMILES [H][*]([H])([H])[H]
- A (MNXM35; chebi:13193), H4*, charge 0, SMILES [H][*]([H])([H])[H]
- 4-methylquinoline (MNXM6899; chebi:48983), C10H9N, charge 0, SMILES CC1=CC=NC2=CC=CC=C12
- H2O (WATER; mnx:WATER), H2O, charge 0, SMILES [H]O[H]

The same reaction in each source database:
- Rhea: 4-methylquinoline + A + H2O = 4-methylquinolin-2(1H)-one + AH2

Names: quinoline 2-oxidoreductase
EC numbers: 1.3.99.17 (quinoline 2-oxidoreductase)
Source identifiers: Rhea 25932
MetaNetX MNXR166440
